Ectoine biosynthesis in Streptomyces anulatus (Streptomyces chrysomallus)

Class: Amine and polyamine biosynthesis

Sub-pathway: L-ectoine from L-aspartate 4-semialdehyde
Step 1 of 3: Diaminobutyrate--2-oxoglutarate transaminase, gene ectB, UniProt Q6QUY9, EC 2.6.1.76
  L-2,4-diaminobutanoate + 2-oxoglutarate = L-aspartate 4-semialdehyde + L-glutamate [RHEA:11160]
  Cofactors: pyridoxal 5'-phosphate
  Function: Catalyzes reversively the conversion of L-aspartate beta-semialdehyde (ASA) to L-2,4-diaminobutyrate (DABA) by transamination with L-glutamate.
Step 2 of 3: L-2,4-diaminobutyric acid acetyltransferase, gene ectA, UniProt Q6QUZ0, EC 2.3.1.178
  L-2,4-diaminobutanoate + acetyl-CoA = (2S)-4-acetamido-2-aminobutanoate + CoA + H(+) [RHEA:16901]
  Function: Catalyzes the acetylation of L-2,4-diaminobutyrate (DABA) to gamma-N-acetyl-alpha,gamma-diaminobutyric acid (ADABA) with acetyl coenzyme A.
Step 3 of 3: L-ectoine synthase, gene ectC, UniProt Q6QUY8, EC 4.2.1.108
  (2S)-4-acetamido-2-aminobutanoate = L-ectoine + H2O [RHEA:17281]
  Function: Catalyzes the circularization of gamma-N-acetyl-alpha,gamma-diaminobutyric acid (ADABA) to ectoine (1,4,5,6-tetrahydro-2-methyl-4-pyrimidine carboxylic acid), which is an excellent osmoprotectant.
